Mir24-2 (MGI:MGI:3618755)
Organism: Mus musculus
Type: Gene Ontology causal activity model

Annotated activities:
- Mir24-2 has mRNA 3'-UTR binding [PMID 24824656]
- Mir24-2 acts causally upstream of or within cellular response to lipopolysaccharide [PMID 18762567]
- Mir24-2 acts causally upstream of or within negative regulation of gene expression [PMID 24824656]
- Mir24-2 acts causally upstream of or within cellular response to phenylalanine [PMID 26822703]
- Mir24-2 acts causally upstream of or within positive regulation of angiogenesis [PMID 21536891]
- Mir24-2 acts causally upstream of or within long-term synaptic potentiation [PMID 25858512]
- Mir24-2 acts causally upstream of or within myelination [PMID 20805985]
- Mir24-2 acts causally upstream of or within regulation of viral genome replication [PMID 17613256]
- Mir24-2 acts causally upstream of or within cellular response to leukemia inhibitory factor [PMID 20439489]
- Mir24-2 acts causally upstream of or within retina vasculature development in camera-type eye [PMID 21536891]
- Mir24-2 acts causally upstream of or within positive regulation of cell population proliferation [PMID 24824656]
- Mir24-2 acts causally upstream of or within ossification [PMID 25751060]
- Mir24-2 acts causally upstream of or within sensory perception of sound [PMID 23646144]